A lipid-related gene of Rattus norvegicus (LIPID MAPS Proteome Database).

Summary: may act as an intracellular lipid carrier protein [RGD, Feb 2006]
Function: Transports retinoic acid to the nucleus. Regulates the access of retinoic acid to the nuclear retinoic acid receptors (By similarity)
Ptm: Sumoylated in response to retinoic acid binding, sumoylation is critical for dissociation from ER and subsequent nuclear translocation.
Similarity: Belongs to the calycin superfamily. Fatty-acid binding protein (FABP) family
Subcellular Location: Cytoplasm. Endoplasmic reticulum {ECO:0000250}. Nucleus . Note=Upon ligand binding, a conformation change exposes a nuclear localization motif and the protein is transported into the nucleus
Subunit: Interacts with importin alpha, RXR and RARA
Reactome pathways: Fatty acid, triacylglycerol, and ketone body metabolism; Import of palmitoyl-CoA into the mitochondrial matrix; Metabolism; Metabolism of lipids and lipoproteins; Pyruvate metabolism; Pyruvate metabolism and Citric Acid (TCA) cycle; Regulation of pyruvate dehydrogenase (PDH) complex; The citric acid (TCA) cycle and respiratory electron transport
GO function: lipid binding (TAS); retinal binding (IEA); retinoic acid binding (IDA); retinol binding (IEA); transporter activity (IEA)
GO process: embryonic forelimb morphogenesis (IEA); lipid transport (NAS); retinoic acid biosynthetic process (IEP); retinoic acid metabolic process (NAS)
GO component: cytoplasm (IDA); cytosol (IDA); endoplasmic reticulum (IEA); nucleus (IEA)
Domains: Calycin; Calycin-like; Cytosolic fatty-acid binding; Lipocalin/cytosolic fatty-acid binding domain

The entry described above is Crabp2, cellular retinoic acid binding protein 2 (Rattus norvegicus).